Leptin-induced EMT via Src and FAK signaling pathways
Leptin Promotes Expression of EMT-Related Transcription Factors and Invasion in a Src and FAK-Dependent Pathway in MCF10A Mammary Epithelial Cells. Monserrat Olea-Flores, et al. Cells. 2019 Oct;8(10):1133. PMC6829404, F8

Model for leptin-induced EMT via Src and FAK signaling pathways. Leptin activates FAK and Src in a positive feedback pathway, which in turn regulate the expression and subcellular localization of β-catenin and Twist, promoting the expression of MMP-2 and MMP-9 as well as EMT-related events such as invadopodia formation and cell invasion. ? indicates an unknown mechanism.

Candidate Homo sapiens genes, from OCR of the figure and alias matching: EGF, JAK2, EGFR, SRC, CTNNB1
